D-tagatose degradation (MetaCyc pathway; reactions matched in BKMS-react)

- fructose-bisphosphate aldolase (EC 4.1.2.13) [Homo sapiens ALDOA, ALDOB, ALDOC; Mus musculus Aldoa, Aldob, Aldoc; Saccharomyces cerevisiae S288C FBA1; Escherichia coli K-12 fbaB, fbaA; Arabidopsis thaliana FBA4, FBA5, FBA6, FBA7, FBA8, FBA1, FBA2, FBA3; Bacillus subtilis subsp. subtilis str. 168 fbaA]; tagatose-bisphosphate aldolase (EC 4.1.2.40) [Escherichia coli K-12 gatY, kbaY]: D-tagatose 1,6-bisphosphate = glycerone phosphate + D-glyceraldehyde 3-phosphate
   note: natural substrates
   ids: KEGG R01069; MetaCyc TAGAALDOL-RXN; SABIO-RK 1339; BRENDA BR372
- D-tagatose-1-phosphate kinase (EC 2.7.1.234): ATP + D-tagatopyranose 1-phosphate = ADP + D-tagatofuranose 1,6-bisphosphate
   note: natural substrates
   ids: MetaCyc RXN-22448; BRENDA BR52011,BS436329
-  (EC 2.7.1): [HPr protein]-Npi-phospho-L-histidine + D-tagatopyranose = alpha-D-tagatopyranose 1-phosphate + [HPr]-L-histidine
   note: natural substrates, protein
   ids: MetaCyc TRANS-RXN-416
Gene names in square brackets are Swiss-Prot proteins with that EC number.